Selenocompound metabolism
Source: KEGG, through Pathway Commons. Organism: Homo sapiens.
Linked maps: Cyanoamino acid metabolism
Pathway Commons derived these pairs by rule from the database's reactions. Any PMIDs belong to those reactions, and may not test the pair.

Network:
KYAT1 catalyses a step that precedes the step catalysed by MARS1, MTR.
MARS1 catalyses a step that precedes the step catalysed by PAPSS2, SEPHS1.
MTR catalyses a step that precedes the step catalysed by CTH; MARS1 [PMID 2407589, 8968737, 9013615, 10978155, 11714285].
Each of PAPSS2, SCLY catalyses a step that precedes the step catalysed by SEPHS1.
PSTK catalyses a step that precedes the step catalysed by SEPSECS.
SEPHS1 catalyses a step that precedes the step catalysed by PAPSS2, SCLY; SEPSECS [PMID 25190812].
Each of TXNRD1, TXNRD2, TXNRD3 catalyses a step that precedes the step catalysed by SCLY, SEPHS1.
L-Seryl-tRNA(Sec) is consumed under control of PSTK.
Each of S-Adenosyl-L-methionine, S-adenosyl-L-homocysteine, trimethylselenonium is consumed under control of INMT.
Selenophosphate is consumed under control of SEPHS1, SEPSECS.
Each of acceptor, L-alanine, hydrogen donor is consumed under control of SCLY.
adenosine 5'-monophosphate is consumed under control of SEPHS1.
selane is consumed under control of SCLY, SEPHS1.
L-selenocysteine is consumed under control of SCLY [PMID 1483038, 20164179].
Each of 5-methyltetrahydropteroyltri-L-glutamic acid, L-selenohomocysteine is consumed under control of MTR.
selenic acid is consumed under control of PAPSS2 [PMID 2537056, 9668121, 10679223].
selenite(2-) is consumed under control of TXNRD1 [PMID 1321713, 10455115]; TXNRD2, TXNRD3.
Se-methyl-L-selenocysteine is consumed under control of CTH [PMID 17451884, 20383543]; KYAT1, KYAT3, SCLY.
tRNA(Met) is consumed under control of MARS1.
L-selenomethionine is consumed under control of CTH [PMID 11578145, 16037612, 16444005]; MARS1 [PMID 16661668, 16661782].
4-methylthio-2-oxobutanoic acid is consumed under control of KYAT1.
dimethylselenide is consumed under control of INMT [PMID 3350800].
methylseleninic acid is consumed under control of TXNRD1 [PMID 11782468]; TXNRD2, TXNRD3.
O-Phosphoseryl-tRNA(Sec) is consumed under control of SEPSECS.
L-Seryl-tRNA(Sec) is used to produce O-Phosphoseryl-tRNA(Sec).
S-Adenosyl-L-methionine is used to produce S-adenosyl-L-homocysteine, trimethylselenonium.
Selenophosphate is used to produce ATP, Sec-tRNA(Sec), selane.
acceptor is used to produce L-selenocysteine; hydrogen donor [PMID 423207, 1976062, 8301571, 14004224, 14257634, 15734728].
adenosine 5'-monophosphate is used to produce ATP, selane.
selane is used to produce L-selenocysteine, Selenophosphate, adenosine 5'-monophosphate, hydrogen donor.
L-selenocysteine is used to produce L-alanine, acceptor; selane [PMID 1483038, 20164179].
Each of S-adenosyl-L-homocysteine, trimethylselenonium is used to produce S-Adenosyl-L-methionine, dimethylselenide.
L-alanine is used to produce L-selenocysteine, hydrogen donor.
hydrogen donor is used to produce acceptor [PMID 3107223, 3931955, 6406469, 9378846, 10027795, 11050152 and 4 more]; L-alanine, selane.
Each of 5-methyltetrahydropteroyltri-L-glutamic acid, L-selenohomocysteine is used to produce L-selenomethionine, tetrahydropteroyltri-L-glutamic acid.
selenic acid is used to produce adenylyl selenate [PMID 2537056, 9668121, 10679223].
selenite(2-) is used to produce selane [PMID 1321713, 10455115].
Se-methyl-L-selenocysteine is used to produce ammonia, methylselenol [PMID 17451884, 20383543]; L-methionine, Methylselenopyruvate, pyruvic acid.
tRNA(Met) is used to produce Sem-tRNA(Met), adenosine 5'-monophosphate.
L-selenomethionine is used to produce Sem-tRNA(Met), adenosine 5'-monophosphate; 2-oxobutanoic acid, ammonia, methylselenol [PMID 11578145, 16037612, 16444005].
4-methylthio-2-oxobutanoic acid is used to produce L-methionine, Methylselenopyruvate.
dimethylselenide is used to produce S-adenosyl-L-homocysteine; trimethylselenonium [PMID 3350800].
methylseleninic acid is used to produce methylselenol.
O-Phosphoseryl-tRNA(Sec) is used to produce Sec-tRNA(Sec).
CTH controls production of ammonia [PMID 6456763, 10212249, 11578145, 16037612, 16444005, 17451884 and 2 more]; 2-oxobutanoic acid [PMID 6456763, 10212249, 11578145, 16037612, 16444005, 19261609]; pyruvic acid; methylselenol [PMID 11578145, 16037612, 16444005, 17451884, 20383543].
INMT controls production of S-Adenosyl-L-methionine, S-adenosyl-L-homocysteine, dimethylselenide; trimethylselenonium [PMID 3350800].
KYAT1 controls production of L-methionine, Methylselenopyruvate.
KYAT3 controls production of ammonia, methylselenol, pyruvic acid.
MARS1 controls production of Sem-tRNA(Met), adenosine 5'-monophosphate.
MTR controls production of L-selenomethionine, tetrahydropteroyltri-L-glutamic acid.
PAPSS2 controls production of adenylyl selenate [PMID 2537056, 9668121, 10679223].
PSTK controls production of O-Phosphoseryl-tRNA(Sec).
SCLY controls production of L-alanine, L-selenocysteine, acceptor, ammonia, hydrogen donor, methylselenol, pyruvic acid; selane [PMID 1483038, 20164179].
SEPHS1 controls production of Selenophosphate, selane; adenosine 5'-monophosphate [PMID 6461656, 8811175].
SEPSECS controls production of Sec-tRNA(Sec).
TXNRD1 controls production of selane [PMID 1321713, 10455115]; methylselenol [PMID 11782468].
Each of TXNRD2, TXNRD3 controls production of methylselenol, selane.
S-Adenosyl-L-methionine reacts with dimethylselenide.
Selenophosphate reacts with O-Phosphoseryl-tRNA(Sec), adenosine 5'-monophosphate, phosphoric acid.
acceptor reacts with L-alanine, selane.
adenosine 5'-monophosphate reacts with phosphoric acid.
selane reacts with L-alanine.
L-selenocysteine reacts with hydrogen donor.
S-adenosyl-L-homocysteine reacts with trimethylselenonium.
5-methyltetrahydropteroyltri-L-glutamic acid reacts with L-selenohomocysteine.
Se-methyl-L-selenocysteine reacts with 4-methylthio-2-oxobutanoic acid.
tRNA(Met) reacts with L-selenomethionine.

Genes (14): CTH, INMT, KYAT1, KYAT3, MARS1, MTR, PAPSS2, PSTK, SCLY, SEPHS1, SEPSECS, TXNRD1, TXNRD2, TXNRD3
Small molecules (34): 2-oxobutanoic acid; 4-methylthio-2-oxobutanoic acid; 5-methyltetrahydropteroyltri-L-glutamic acid; ATP; L-Seryl-tRNA(Sec); L-alanine; L-methionine; L-selenocysteine; L-selenohomocysteine; L-selenomethionine; Methylselenopyruvate; O-Phosphoseryl-tRNA(Sec); S-Adenosyl-L-methionine; S-adenosyl-L-homocysteine; Se-methyl-L-selenocysteine; Sec-tRNA(Sec); Selenophosphate; Sem-tRNA(Met); acceptor; adenosine 5'-monophosphate; adenylyl selenate; ammonia; dimethylselenide; hydrogen donor; methylseleninic acid; methylselenol; phosphoric acid; pyruvic acid; selane; selenic acid; selenite(2-); tRNA(Met); tetrahydropteroyltri-L-glutamic acid; trimethylselenonium